bamD, BamABCDE complex OM biogenesis lipoprotein (Escherichia coli K-12)

Lipid-related gene in the LIPID MAPS Proteome Database (LMP007671). Gene ID 947086. UniProt P0AC02.

Synonyms: ECK2593; JW2577; ecfD; yfiO
Summary: BamD is homologous to N. gonorrhoeae competence protein ComL. [More information is available at EcoGene: EG14222]. Coimmunoprecipitation experiments and sequence analysis identified YaeT, YfiO, and NlpB as forming a large protein complex with YfgL involved in outer membrane protein (OMP) biogenesis. [More information is available at EcoCyc: G7352].